Candidate Homo sapiens genes, from OCR of the figure and alias matching: SRXN1, UCP3, AQP8, TNFRSF12A, FGF6, LTC4S, CYP2E1, SFRP2, MSTN, SLITRK4, WIF1, MYL7

Caption: Diagram showing the proposed mechanism by which the Ercc1Δ/− mutation induced progeria and inhibition of the activin signalling pathway by sActRIIB-regulated gene expression related to oxidative stress and myocyte remodelling. In this schematic, genomic DNA damage results in mitochondrial dysfunction and inflammation. This is associated with decreased expression of tissue antioxidants, while increasing pro-oxidant genes, resulting in increased oxidative stress and cardiac dysfunction. DNA damage also results in the upregulation of anti-hypertrophic genes, whilst reducing pro-hypertrophic genes. This results in myocyte atrophy and a reduced contractile function. On the other hand, sActRIIB treatment results in an upregulation of antioxidants, whilst also reducing pro-oxidant genes. In parallel, sActRIIB treatment also shifts the balance in favour of myocyte hypertrophy by decreasing the expression of anti-hypertrophic genes, whilst increasing pro-hypertrophic genes. This increases cardiac systolic function. Therefore, the combined effects of sActRIIB treatment on oxidative stress and myocyte hypertrophy result in improved tissue morphology and contractile function. The genes affected by inhibition of activin signalling via sActRIIB treatment are shown in red.
Paper: Inhibition of activin A receptor signalling attenuates age-related pathological cardiac remodelling. Nicolas G. Clavere, et al. Dis Model Mech. 2022 May 1;15(5):dmm049424. PMC9118092, F8
Pathway figure: Inhibition of activin A receptor signalling attenuates age-related pathological cardiac remodelling
